HNRNPC (Homo sapiens): relations recorded in PhosphoSitePlus

HNRNPC has its phosphorylation controlled by CSNK1A1 [PMID 12564933, 15302935, 15687492, 16807684, 17081983, 17287340 and 55 more]; CSNK2A1 [PMID 12564933, 15302935, 15687492, 17081983, 17287340, 18318008 and 45 more].